Organism: Homo sapiens
Source: UniProt family, subfamily

Members (7):
GRK1, GRK2, GRK3, GRK4, GRK5, GRK6, GRK7

Category: GPRK